Organism: Clostridium leptum DSM 753
Source: RegPrecise 3
Regulator type: RNA regulatory element
Size: 1 genes in 1 operons
Method: comparative genomics reconstruction; positions are relative to the first gene's start codon

Regulated operons:
- rplS. Element: TGACAGTCCTCTGCT... at -51 (score 20.4). Genes: rplS (CLOLEP_02366): LSU ribosomal protein L19p.

Regulon: L19_leader regulon
Biological process: Ribosome biogenesis
Regulator family: RF00556
Regulog: L19_leader - Clostridiaceae
